Compound: S-Succinylglutathione
KEGG compound C03174

[Properties]
- Formula: C14H21N3O9S
- Exact mass: 407.0999
- Mol weight: 407.40

[Reactions]
- S-Succinylglutathione + H2O <=> Glutathione + Succinate (R00499, EC 3.1.2.13)

[Cross-references]
- PubChem: 6056
- ChEBI: 15892
- NIKKAJI: J2.741.080D
